Tetrahydroalstonine
KEGG compound C11682

Properties:
Formula: C21H24N2O3
Exact mass: 352.1787
Mol weight: 352.4269

Reactions:
Cathenamine + NADPH + H+ <=> Tetrahydroalstonine + NADP+ (R05848)
Tetrahydroalstonine + [Reduced NADPH---hemoprotein reductase] + Oxygen <=> Alstonine + [Oxidized NADPH---hemoprotein reductase] + 2 H2O + 2 H+ (R12282, EC 1.14.14.-)

Pathways:
Indole alkaloid biosynthesis (map00901)
Biosynthesis of secondary metabolites (map01110)

Classification:
Phytochemical compounds > Alkaloids > Alkaloids derived from tryptophan and anthranilic acid > Indole alkaloids

Cross-references:
CAS: 6474-90-4
PubChem: 13847
ChEBI: 9479
KNApSAcK: C00025214
3DMET: B04310
NIKKAJI: J109.490D
